Ortholog: fructoselysine/glucoselysine PTS system EIID component
KEGG ortholog K19509
Symbol: gfrD

[Pathways]
* Phosphotransferase system (PTS) (map02060)

[Functional classification]
* KEGG Orthology (KO) > Brite Hierarchies > Protein families: signaling and cellular processes > Transporters
* Transporters > Phosphotransferase system (PTS) > Enzyme II > Fructoselysine/glucoselysine-specific II component

[Cross-references]
* COG: COG3716
* GO: 0008982
* TC: 4.A.6.1.19

[References]
* Miller KA et al. A Mannose Family Phosphotransferase System Permease and Associated Enzymes Are Required for Utilization of Fructoselysine and Glucoselysine in Salmonella enterica Serovar Typhimurium. J Bacteriol 197:2831-9 (2015) doi:10.1128/JB.00339-15
